Satellite metabolic pathway of barley
Mass spectrometry‐based metabolomics application to identify quantitative resistance‐related metabolites in barley against Fusarium head blight. VENKATESH BOLLINA, et al. Mol Plant Pathol. 2010 Nov;11(6):769-782. PMC6640360, F5

Satellite metabolic pathway of barley. The resistance‐related (RR) metabolites detected in barley inoculated with mock or Gibberella zeae: bold, significant (at P≤ 0.05); italic, not significant, but identified; regular font, not identified in this study.
